Transcription factor: NPM1 (nucleophosmin 1)
Species: Homo sapiens
Database: CollecTRI
Content: signed transcription factor to target gene interactions collected from curated and text-mined resources

Activated targets (3):
- PTPN6 (protein tyrosine phosphatase non-receptor type 6): TRRUST; PMID 16825495
- TAF1A (TATA-box binding protein associated factor, RNA polymerase I subunit A): TRRUST; PMID 17069796
- CDKN1A (cyclin dependent kinase inhibitor 1A): TRRUST; PMID 19221506

Repressed targets (3):
- ATF5 (activating transcription factor 5): TRRUST; PMID 22528486
- HOXA9 (homeobox A9): SIGNOR; PMID 30205049
- FBP1 (fructose-bisphosphatase 1): SIGNOR; PMID 30616754

Targets with no sign in the literature, counted as activated by default (6):
- ELF4 (E74 like ETS transcription factor 4): TRRUST; PMID 23393136
- DNMT1 (DNA methyltransferase 1): TRRUST; PMID 19887607
- CCND1 (cyclin D1): TRRUST; PMID 18625744
- USP7 (ubiquitin specific peptidase 7): TRRUST; PMID 23183427
- RPL3 (ribosomal protein L3): TRRUST; PMID 21705779
- BRD4 (bromodomain containing 4): TRRUST; PMID 24220271
